Organism: Mus musculus

Receptors in cell-cell communication lists:
- Igf1 (Insulin-like growth factor 1): listed by OmniPath ligrecextra; stimulation; PMID 22578544, 10407151, 10350456, 16924115
- Igf2 (Insulin-like growth factor 2): listed by OmniPath ligrecextra; inhibition; PMID 22578544, 10407151, 10810289, 33961781
- Igfl (Insulin growth factor-like family member): listed by OmniPath ligrecextra; inhibition

Ligand: Igfbp1
Protein name: Insulin-like growth factor-binding protein 1